Reaction: H2 + Oxidized-hydrogenase-3 = Reduced-hydrogenase-3
Not balanced or not checked.
Compounds:
- H2 (MNXM1108018; chebi:18276), H2, charge 0, SMILES [H][H]
- Oxidized-hydrogenase-3 (MNXM727563; seedM:cpd27760), C3H6FeN2NiOS4*4, charge 6, SMILES [*]S~[Ni+3]1(~S[*])S([*])~[Fe+2](~C#N)(~C#N)(~C#[O+])~S~1[*]
- Reduced-hydrogenase-3 (MNXM727851; seedM:cpd28085), C3HFeN2NiOS4*4, charge 4, SMILES [*]S[Ni+2]12(S[*])[H-][Fe+2](C#N)(C#N)(C#[O+])([S]1[*])[S]2[*]

The same reaction in each source database:
- ModelSEED: H+ + Reduced-hydrogenase-3 = H2 + Oxidized-hydrogenase-3

Names: hydrogenase; RXN-12275.c; RXN-12275.p

Source identifiers: ModelSEED rxn22735, ModelSEED rxn22736
MetaNetX MNXR176353
